Relations of Homo sapiens FLOT1 in Comparative Toxicogenomics Database, through Pathway Commons
This database curates links between chemicals and genes. Its gene-to-gene pairs are inferred by rule, often only because both genes are linked to the same chemical, so the cited papers may not show a direct effect.

FLOT1 changes the state of ACLY [PMID 22669515, 25895662]; ACTB [PMID 22669515, 25895662]; ACTN1 [PMID 22669515, 25895662]; ACTN4 [PMID 22669515, 25895662]; AGRN [PMID 22669515, 25895662]; AKR1B1 [PMID 22669515, 25895662]; AKR1B10 [PMID 22669515, 25895662]; AKR1C2 [PMID 22669515, 25895662]; AKR1C3 [PMID 22669515, 25895662]; ALDH1A1 [PMID 22669515, 25895662]; ALDOA [PMID 22669515, 25895662]; ANXA1 [PMID 22669515, 25895662]; ANXA2 [PMID 22669515, 25895662]; APP [PMID 22669515, 25895662]; ATP5F1A [PMID 22669515, 25895662]; ATP5F1B [PMID 22669515, 25895662]; BCL2 [PMID 22669515, 32061152]; BECN1 [PMID 22669515, 32061152]; CAND1 [PMID 22669515, 25895662]; CASP1 [PMID 18604214, 22669515]; CASP3 [PMID 22669515, 27616297, 30698894, 32223187, 34843873]; CCL2 [PMID 22300531, 22669515, 36416909]; CCL5 [PMID 19073995, 22300531, 22669515]; CCT2 [PMID 22669515, 25895662]; CCT5 [PMID 22669515, 25895662].
FLOT1 changes the state of CCT6A [PMID 22669515, 25895662]; CFL1 [PMID 22669515, 25895662]; CLSTN1 [PMID 22669515, 25895662]; CLTC [PMID 22669515, 25895662]; CLU [PMID 22669515, 25895662]; COL18A1 [PMID 22669515, 25895662]; COPG1 [PMID 22669515, 25895662]; COTL1 [PMID 22669515, 25895662]; CSE1L [PMID 22669515, 25895662]; CSF3 [PMID 19073995, 22300531, 22669515]; CTSD [PMID 22669515, 25895662]; CTSL [PMID 22669515, 25895662]; CXCL8 [PMID 19428942, 22300531, 22669515, 22931364, 24211531, 24844442 and 2 more]; EEF1A1 [PMID 22669515, 25895662]; EEF2 [PMID 22669515, 25895662]; EIF4A1 [PMID 22669515, 25895662]; ENO1 [PMID 22669515, 25895662]; EZR [PMID 22669515, 25895662]; FASN [PMID 22669515, 25895662]; FGF2 [PMID 22300531, 22669515, 25351596]; FLNA [PMID 22669515, 25895662]; FLNB [PMID 22669515, 25895662]; FN1 [PMID 22669515, 25895662]; FSCN1 [PMID 22669515, 25895662]; G6PD [PMID 22669515, 25895662].
FLOT1 changes the state of GAPDH [PMID 22669515, 25895662]; GDI2 [PMID 22669515, 25895662]; GGH [PMID 22669515, 25895662]; GPC1 [PMID 22669515, 25895662]; GPI [PMID 22669515, 25895662]; GSR [PMID 22669515, 25895662]; GSTP1 [PMID 22669515, 25895662]; H2AC4 [PMID 22669515, 25895662]; H2AC8 [PMID 22669515, 25895662]; H2BC3 [PMID 22669515, 25895662]; H4C1 [PMID 22669515, 25895662]; H4C11 [PMID 22669515, 25895662]; H4C12 [PMID 22669515, 25895662]; H4C13 [PMID 22669515, 25895662]; H4C14 [PMID 22669515, 25895662]; H4C15 [PMID 22669515, 25895662]; H4C16 [PMID 22669515, 25895662]; H4C2 [PMID 22669515, 25895662]; H4C3 [PMID 22669515, 25895662]; H4C4 [PMID 22669515, 25895662]; H4C5 [PMID 22669515, 25895662]; H4C6 [PMID 22669515, 25895662]; H4C8 [PMID 22669515, 25895662]; H4C9 [PMID 22669515, 25895662]; HBA1 [PMID 22669515, 25895662].
FLOT1 changes the state of HBA2 [PMID 22669515, 25895662]; HNRNPA2B1 [PMID 22669515, 25895662]; HNRNPF [PMID 22669515, 25895662]; HNRNPH1 [PMID 22669515, 25895662]; HSP90AA1 [PMID 22669515, 25895662]; HSP90AB1 [PMID 22669515, 25895662]; HSP90B1 [PMID 22669515, 25895662]; HSPA1A [PMID 22669515, 25895662]; HSPA4 [PMID 22669515, 25895662]; HSPA5 [PMID 22669515, 25895662]; HSPA8 [PMID 22669515, 25895662]; HSPB1 [PMID 22669515, 25895662]; HSPD1 [PMID 22669515, 25895662]; HSPG2 [PMID 22669515, 25895662]; HSPH1 [PMID 22669515, 25895662]; IL13 [PMID 22300531, 22669515]; IL1A [PMID 22669515, 29484482, 32316988]; IL1B [PMID 8473757, 18403674, 18604214, 19580863, 22273745, 22669515 and 5 more]; IL6 [PMID 17301066, 19580863, 20490462, 22273745, 22300531, 22669515 and 7 more]; IPO5 [PMID 22669515, 25895662]; ITIH2 [PMID 22669515, 25895662]; KPNB1 [PMID 22669515, 25895662]; KRT1 [PMID 22669515, 25895662]; KRT10 [PMID 22669515, 25895662]; KRT14 [PMID 22669515, 25895662].
FLOT1 changes the state of KRT18 [PMID 22669515, 25895662]; KRT2 [PMID 22669515, 25895662]; KRT6A [PMID 22669515, 25895662]; KRT7 [PMID 22669515, 25895662]; KRT8 [PMID 22669515, 25895662]; KRT9 [PMID 22669515, 25895662]; KYNU [PMID 22669515, 25895662]; LAMB1 [PMID 22669515, 25895662]; LAMC1 [PMID 22669515, 25895662]; LDHA [PMID 22669515, 25895662]; LDHB [PMID 22669515, 25895662]; LGALS3BP [PMID 22669515, 25895662]; MARCO [PMID 18836211, 22669515]; MDH1 [PMID 22669515, 25895662]; MIF [PMID 22669515, 25895662]; MSN [PMID 22669515, 25895662]; MYH9 [PMID 22669515, 25895662]; NME2 [PMID 22669515, 25895662]; NPM1 [PMID 22669515, 25895662]; NQO1 [PMID 22669515, 25895662]; NRCAM [PMID 22669515, 25895662]; NUCB1 [PMID 22669515, 25895662]; P4HB [PMID 22669515, 25895662]; PARP1 [PMID 19783790, 22669515]; PCBP1 [PMID 22669515, 25895662].
FLOT1 changes the state of PCNA [PMID 22669515, 25895662]; PDGFB [PMID 22300531, 22669515]; PDIA6 [PMID 22669515, 25895662]; PFN1 [PMID 22669515, 25895662]; PGAM1 [PMID 22669515, 25895662]; PGD [PMID 22669515, 25895662]; PGK1 [PMID 22669515, 25895662]; PIK3C3 [PMID 22669515, 32061152]; PKM [PMID 22669515, 25895662]; PLEC [PMID 22669515, 25895662]; PLS3 [PMID 22669515, 25895662]; PPIA [PMID 22669515, 25895662]; PRDX1 [PMID 22669515, 25895662]; PRDX6 [PMID 22669515, 25895662]; PROCR [PMID 22669515, 25895662]; PSAP [PMID 22669515, 25895662]; PSAT1 [PMID 22669515, 25895662]; PTBP1 [PMID 22669515, 25895662]; PTK2 [PMID 19022359, 22245848, 22669515]; RAN [PMID 22669515, 25895662]; RDX [PMID 22669515, 25895662]; RPLP0 [PMID 22669515, 25895662]; RPLP0P6 [PMID 22669515, 25895662]; RPS27A [PMID 22669515, 25895662]; RPSA [PMID 22669515, 25895662].
FLOT1 changes the state of SERPINE1 [PMID 22669515, 25895662]; SIRT1 [PMID 22669515, 31082419]; TAGLN2 [PMID 22669515, 25895662]; TCP1 [PMID 22669515, 25895662]; TGFA [PMID 22669515, 24844442]; TGFB1 [PMID 22669515, 29113749]; TGFBI [PMID 22669515, 25895662]; THBS1 [PMID 22669515, 25895662]; TIMP1 [PMID 22669515, 25895662]; TKT [PMID 22669515, 25895662]; TNF [PMID 8473757, 17301066, 19073995, 22669515, 23640035, 30414920 and 2 more]; TP53 [PMID 22669515, 31082419]; TPI1 [PMID 22669515, 25895662]; TPM1 [PMID 22669515, 25895662]; TUBA1B [PMID 22669515, 25895662]; TUBA4A [PMID 22669515, 25895662]; TUBB [PMID 22669515, 25895662]; TUBB3 [PMID 22669515, 25895662]; TUBB4B [PMID 22669515, 25895662]; TXNRD1 [PMID 22669515, 25895662]; UBA1 [PMID 22669515, 25895662]; UGDH [PMID 22669515, 25895662]; VCAN [PMID 22669515, 25895662]; VCL [PMID 22669515, 25895662]; VCP [PMID 22669515, 25895662].
FLOT1 changes the state of VEGFA [PMID 19073995, 22300531, 22669515]; VIM [PMID 22669515, 25895662]; VTN [PMID 22669515, 25895662]; XBP1 [PMID 22245057, 22669515]; YWHAB [PMID 22669515, 25895662]; YWHAE [PMID 22669515, 25895662]; YWHAG [PMID 22669515, 25895662]; YWHAQ [PMID 22669515, 25895662]; YWHAZ [PMID 22669515, 25895662].
FLOT1 has its expression controlled by ESR1 [PMID 14699072]; FGF2 [PMID 37664457]; TNF [PMID 30547786].
FLOT1 is affected by 17beta-estradiol [PMID 14664709, 22217510, 23019147]; 2,2',4,4'-Tetrabromodiphenyl ether [PMID 31675489]; 2,4-dibromophenyl 2,4,6-tribromophenyl ether [PMID 31675489]; 2-palmitoylglycerol [PMID 37199045]; 3,3',5,5'-tetrabromobisphenol A [PMID 31675489]; 3-isobutyl-1-methyl-7H-xanthine [PMID 16997883]; 8-Br-cAMP [PMID 16997883]; FR900359 [PMID 37730182]; FREE Fe [PMID 20368581]; Iron [PMID 20368581]; Resveratrol [PMID 12002526]; Selenium [PMID 19244175]; Vitamin E [PMID 19244175]; all-trans-retinoic acid [PMID 15498508, 33167477]; aristolochic acid A [PMID 33212167]; atrazine [PMID 22378314]; benzo[a]pyrene [PMID 27901495]; bisphenol A [PMID 30903817, 37567409]; cadmium atom [PMID 33040242]; cisplatin [PMID 27594783]; cobalt dichloride [PMID 19376846, 24386269]; copper(II) sulfate [PMID 19549813]; coumarin [PMID 35688186]; crocidolite asbestos [PMID 29523930]; cyclosporin A [PMID 20106945, 25562108].
FLOT1 is affected by decabromodiphenyl ether [PMID 31675489]; dexamethasone [PMID 16997883]; doxorubicin [PMID 29803840]; hexadecanoic acid [PMID 30547786]; hydralazine [PMID 17183730]; ivermectin [PMID 32959892]; microcystin RR [PMID 19111056]; nickel atom [PMID 24768652]; nickel sulfate [PMID 22714537]; norethisterone acetate [PMID 22217510]; oleic acid [PMID 30547786]; paracetamol [PMID 26690555, 33387578]; sodium arsenite [PMID 22714537]; tamibarotene [PMID 15498508]; tamoxifen [PMID 14699072, 17555576]; valproic acid [PMID 17183730, 19101580, 25979313].